MNXR117090: acyl-lipid Delta(6)-acetylenase

Reaction: (6Z,9Z,12Z,15Z)-octadecatetraenoyl-containing glycerolipid (MNXM146019) + 2 a reduced b-type cytochrome (MNXM726611) + O2 (MNXM735438) = a (9Z,12Z,15Z)-octadeca-9,12,15-trien-6-ynoyl-containing glycerolipid (MNXM146718) + 2 an oxidized b-type cytochrome (MNXM726594) + 2 H2O (WATER)
Not balanced or not checked.
Compounds:
- (6Z,9Z,12Z,15Z)-octadecatetraenoyl-containing glycerolipid (MNXM146019; chebi:90079), C18H27O*, charge 0, SMILES [*]C(=O)CCCC/C=C\C/C=C\C/C=C\C/C=C\CC
- a reduced b-type cytochrome (MNXM726611; metacycM:Cytochromes-B-Reduced), C34H30FeN4O4*, charge -2, SMILES [*][Fe-2]123N4C5=CC6=[N+]1C(=CC1=C(C=C)C(C)=C(C=C7C(C)=C(CCC(=O)[O-])C(=[N+]72)C=C4C(CCC(=O)[O-])=C5C)N13)C(C)=C6C=C
- O2 (MNXM735438; chebi:15379), O2, charge 0, SMILES O=O
- a (9Z,12Z,15Z)-octadeca-9,12,15-trien-6-ynoyl-containing glycerolipid (MNXM146718; chebi:88244), C18H25O*, charge 0, SMILES [*]C(=O)CCCCC#CC/C=C\C/C=C\C/C=C\CC
- an oxidized b-type cytochrome (MNXM726594; metacycM:Cytochromes-B-Oxidized), C34H30FeN4O4*, charge -1, SMILES [*][Fe-]123N4C5=CC6=[N+]1C(=CC1=C(C=C)C(C)=C(C=C7C(C)=C(CCC(=O)[O-])C(=[N+]72)C=C4C(CCC(=O)[O-])=C5C)N13)C(C)=C6C=C
- H2O (WATER; mnx:WATER), H2O, charge 0, SMILES [H]O[H]
EC numbers: 1.14.19.38 (acyl-lipid Delta(6)-acetylenase)

The same reaction in each source database:
- MetaCyc RXN-11682: a [glycerolipid]-stearidonate + 2 a ferrocytochrome b5 + dioxygen + 2 H+ => a [glycerolipid]-dicranin + 2 a ferricytochrome b5 + 2 H2O
